Ortholog: adhesion G-protein coupled receptor F1
KEGG ortholog K08453
Symbol: ADGRF1, GPR110

## Functional classification
- KEGG Orthology (KO) > Brite Hierarchies > Protein families: metabolism > Peptidases and inhibitors
- KEGG Orthology (KO) > Brite Hierarchies > Protein families: signaling and cellular processes > G protein-coupled receptors
- Peptidases and inhibitors > Mixed peptidases > Family P2
- G protein-coupled receptors > Adhesion receptor family > Others

## Genes in model organisms
- Homo sapiens (human): ADGRF1
- Mus musculus (house mouse): Adgrf1
- Rattus norvegicus (rat): Adgrf1

## References
- Fredriksson R et al. Novel human G protein-coupled receptors with long N-terminals containing GPS domains and Ser/Thr-rich regions. FEBS Lett 531:407-14 (2002) PMID:12435584
- Lee JW et al. Orphan GPR110 (ADGRF1) targeted by N-docosahexaenoylethanolamine in development of neurons and cognitive function. Nat Commun 7:13123 (2016) PMID:27759003
